Organism: Escherichia coli K-12 MG1655
EC: 1.1.1.373, 1.1.1.61
General function: Involved in 3-hydroxyisobutyrate dehydrogenase activity
Specific function: Specific function unknown

Metabolites:
2-Hydroxy-3-oxopropane-1-sulfonate; 4-Hydroxybutanoic acid; gamma-Hydroxybutyrate; Hydrogen ion; NAD; NADH; Succinic acid semialdehyde

Gene Ontology:
Function: 3-hydroxyisobutyrate dehydrogenase activity; binding; catalytic activity; coenzyme binding; cofactor binding; oxidoreductase activity; oxidoreductase activity, acting on CH-OH group of donors; oxidoreductase activity, acting on the CH-OH group of donors, NAD or NADP as acceptor; phosphogluconate dehydrogenase (decarboxylating) activity
Process: alcohol metabolic process; branched chain family amino acid metabolic process; cellular amino acid and derivative metabolic process; cellular amino acid metabolic process; cellular metabolic process; glucose catabolic process; glucose metabolic process; hexose metabolic process; metabolic process; monosaccharide metabolic process; oxidation reduction; pentose-phosphate shunt; small molecule metabolic process; valine metabolic process

References:
PMID 9278503, PMID 16738553, PMID 8346018

Protein: Uncharacterized oxidoreductase yihU (yihU, b3882, UniProt P0A9V8)